Organism: Arabidopsis thaliana
Source: AraCyc 15.0

Steps:
1. H+ + pyruvate => acetaldehyde + CO2 (EC 4.1.1.1)
   no enzyme is linked to this step in the database
2. acetaldehyde + NADH + H+ <=> ethanol + NAD+ (EC 1.1.1.1)
   enzyme: alcohol dehydrogenase, encoded by ADH (AT1G77120.1); evidence: experimental, PMID 2277648

Genes (14): ADH1, HOT5, AT5G24760, AT5G42250, AT4G22110, AT1G64710, AT1G22430, AT1G32780, AT1G22440, SAG13, AT5G01320, PDC2, PDC3, AT4G33070

Pathway name: pyruvate fermentation to ethanol II

Identifier: PWY-5486
Pathway class: Pyruvate Fermentation to Ehanol
Linked pathways: pyruvate -> glycolysis IV (plant cytosol)
Evidence: experimental
References: PMID 12857811

Summary:
Plants need to be able to survive under low oxygen conditions, for example, during flooding. In order to be able to maintain glycolysis under these conditions, they need to regenerate NAD+ through fermentation. There is evidence for the presence of the two enzymes required for the conversion of pyruvate to ethanol via an acetaldehyde intermediate in Arabidopsis [PMID 12857811].

In general, this is a common natural pathway that is also used for the generation of alcoholic beverages and breads.

The enzyme pyruvate decarboxylase (PDC) catalyzes the key step of this pathway. This enzyme is common in higher plants and fungi, but is rare in prokaryotes, and completely absent in animals[PMID 9655927]. The only prokaryotes in which PDC activity has been confirmed (as of 2007) are Zymomonas mobilis, Sarcina ventriculi, Clostridium botulinum, Acetobacter species and Erwinia amylovora.

While the pathway in mostly known for its occurence in yeast, it is also common in higher plants upon conditions of oxygen deprivation caused by flooding (see sucrose degradation II (sucrose synthase)).
